A biochemical reaction

Equation:
L-2-Aminoadipate + L-Valine + L-Cysteine + 3 ATP + H2O <=> delta-(L-2-Aminoadipyl)-L-cysteinyl-D-valine + 3 AMP + 3 Diphosphate

Compounds:
* H2O (C00001, H2O)
* ATP (C00002, C10H16N5O13P3)
* Diphosphate (C00013, H4P2O7)
* AMP (C00020, C10H14N5O7P)
* L-Cysteine (C00097, C3H7NO2S)
* L-Valine (C00183, C5H11NO2)
* L-2-Aminoadipate (C00956, C6H11NO4)
* delta-(L-2-Aminoadipyl)-L-cysteinyl-D-valine (C05556, C14H25N3O6S)

Substrate-product pairs:
* L-2-Aminoadipate / delta-(L-2-Aminoadipyl)-L-cysteinyl-D-valine (RC00090)
* L-Cysteine / delta-(L-2-Aminoadipyl)-L-cysteinyl-D-valine (RC01227)
* L-Valine / delta-(L-2-Aminoadipyl)-L-cysteinyl-D-valine (RC01228)

Pathways:
* Penicillin and cephalosporin biosynthesis (map00311)
* Metabolic pathways (map01100)
* Biosynthesis of secondary metabolites (map01110)

Modules:
* Penicillin biosynthesis, aminoadipate + cycteine + valine => penicillin (M00672)
* Cephamycin C biosynthesis, aminoadipate + cycteine + valine => cephamycin C (M00673)

The reaction described above: L-2-aminohexanedioate:L-cysteine:L-valine ligase (AMP-forming, valine-inverting)
KEGG reaction R04870

Enzymes:
* N-(5-amino-5-carboxypentanoyl)-L-cysteinyl-D-valine synthase (EC 6.3.2.26)

Orthologs:
* N-(5-amino-5-carboxypentanoyl)-L-cysteinyl-D-valine synthase (PCBAB, K12743)

Comment:
* multi-step reaction

Cross-references:
* RHEA: 23199
